Members of one enzyme class:

- N-sulfoglucosamine sulfohydrolase. N-sulfo-D-glucosamine + H2O = D-glucosamine + sulfate
- cyclamate sulfohydrolase. cyclohexylsulfamate + H2O = cyclohexylamine + sulfate

These make up enzyme class EC 3.10.1.-: Hydrolases > Acting on sulfur-nitrogen bonds > Acting on sulfur-nitrogen bonds.
